fructosyllysine(1+) (Homo sapiens): relations recorded in HumanCyc
Pathway Commons derived these pairs by rule from the database's reactions. Any PMIDs belong to those reactions, and may not test the pair.

fructosyllysine(1+) is produced from L-lysinium(1+); aldehydo-D-glucose.